Methoxsalen
Spodoptera litura, Comparative Toxicogenomics Database, MeSH D008730

Methoxsalen results in increased expression of mRNA:
- GSTE1 (PMID 29749087)

Effects on cell and tissue processes:
- Methoxsalen results in increased positive regulation of peroxidase activity, in Ovary, Cell Line (PMID 29749087)
